Mrgpra4
Organism: Mus musculus
Protein name: Mas-related G protein-coupled receptor member A4

Ligands in cell-cell communication lists:
Adm (Pro-adrenomedullin): listed by OmniPath ligrecextra; stimulation; PMID 16111673, 34789875, 15823563
Cort (Cortistatin): listed by OmniPath ligrecextra; stimulation; PMID 34789875, 34789874, 12915402, 16111673
Penk (Proenkephalin-A): listed by OmniPath ligrecextra; stimulation; PMID 15163697, 11850634, 23396314, 37591889